ugcg (ZFIN:ZDB-GENE-030131-9885)
Organism: Danio rerio
Type: Gene Ontology causal activity model

Annotated activities:
- ugcg has ceramide glucosyltransferase activity [mutant phenotype: PMID 16140251]
- ugcg acts causally upstream of or within glycosphingolipid metabolic process [mutant phenotype: PMID 16140251]